Pathway figure: Old and New Facts and Speculations on the Role of the B Cell Receptor in the Origin of Chronic Lymphocytic Leukemia
Paper: Old and New Facts and Speculations on the Role of the B Cell Receptor in the Origin of Chronic Lymphocytic Leukemia. Davide Bagnara, et al. Int J Mol Sci. 2022 Nov;23(22):14249. PMC9693457, F1
Automatic matches of the figure's words to Homo sapiens gene names (unchecked): BTK, PLCG2, SYK, MTOR

Caption: Active and tonic signals delivered by BcRs to CLL cells. Active signals (top). The BcR at the surface of CLL cells is cross-linked together with its accessory molecules (CD79a and CD79b, indicated in pale blue) by a self-antigen or an antigen of microorganisms, causing the activation of the downstream signaling pathway, the major steps of which are schematically depicted. Tonic signals (bottom). Spontaneous micro-aggregation of the BcR and its accessory molecules leads to Syk activation, which in turn activates downstream signaling. This further step is represented in gray, given that the steps involved have not yet received experimental confirmation.
